One subsystem of OptFlux repository model iCyp752, a genome-scale metabolic model of an organism that the file does not name: 4 reactions and 4 genes.
The model file names no subsystems; reactions are grouped by the subsystem or pathway that their identifiers have in BiGG, VMH, KEGG or MetaCyc, so a group may be only a fragment of its pathway.

- UDP-2,3-bis(3-hydroxytetradecanoyl)glucosamine + Lipid X -> H+ + UDP + Lipid A disaccharide in the cytosol. UDP-2,3-bis(3-hydroxytetradecanoyl)-beta-D-glucosamine:2,3-bis-(3- (EC 2.4.1.182), encoded by PCC8801_1664.
- UDP-N-acetylglucosamine + HMA -> ACP + UDP-3-O-(beta-hydroxymyristoyl)-N-acetylglucosamine in the cytosol. (R)-3-Hydroxytetradecanoly-[acyl-carrier-protein]:UDP-N-acetyl- (EC 2.3.1.129), encoded by PCC8801_1665.
- H2O + UDP-3-O-(beta-hydroxymyristoyl)-N-acetylglucosamine -> Acetate + UDP-3-O-(beta-hydroxymyristoyl)-D-glucosamine in the cytosol. UDP-3-O-acetylglucosamine deacetylase (EC 3.5.1.-), encoded by PCC8801_0353.
- Sedoheptulose7-phosphate <-> D-Glycero-D-manno-heptose7-phosphate in the cytosol. sedoheptulose 7-phosphate isomerase (EC 5.-.-.-), encoded by PCC8801_2319.

Genes: PCC8801_1664, PCC8801_1665, PCC8801_0353, PCC8801_2319

Subsystem: Lipopolysaccharide biosynthesis